Equation: 2 glutathione amide + H2O2 = glutathione amide disulfide + 2 H2O
Left side:
- 2 x glutathione amide [glutathione amide zwitterion]: CHEBI:59895; formula C10H18N4O5S, charge 0; SMILES NC(=O)CNC(=O)[C@H](CS)NC(=O)CC[C@H]([NH3+])C(=O)[O-]
- H2O2 [hydrogen peroxide]: CHEBI:16240; formula H2O2, charge 0; SMILES OO
Right side:
- glutathione amide disulfide [glutathione amide disulfide dizwitterion]: CHEBI:59896; formula C20H34N8O10S2, charge 0; SMILES NC(=O)CNC(=O)[C@H](CSSC[C@H](NC(=O)CC[C@H]([NH3+])C(=O)[O-])C(=O)NCC(N)=O)NC(=O)CC[C@H]([NH3+])C(=O)[O-]
- 2 x H2O [water]: CHEBI:15377; formula H2O, charge 0; SMILES O
Reaction SMILES (left to right): NC(=O)CNC(=O)[C@H](CS)NC(=O)CC[C@H]([NH3+])C(=O)[O-].NC(=O)CNC(=O)[C@H](CS)NC(=O)CC[C@H]([NH3+])C(=O)[O-].[H]OO[H]>>NC(=O)CNC(=O)[C@H](CSSC[C@H](NC(=O)CC[C@H]([NH3+])C(=O)[O-])C(=O)NCC(N)=O)NC(=O)CC[C@H]([NH3+])C(=O)[O-].[H]O[H].[H]O[H]
Status: approved, chemically balanced.

Enzymes curated in Swiss-Prot (1 proteins, 1 organisms):
- Marichromatium gracile (Chromatium gracile): garA (B3EWI1; experimental; PMID:11399772)

Literature: PMID:11399772

Enzyme classification: EC 1.11.1.17, glutathione amide-dependent peroxidase
Cross-references: MetaCyc RXN-6701; KEGG R09563
Rhea entry RHEA:27437.
